MNXR120844: reaction in the MetaNetX namespace

Reaction: 1,6,8-trimethylallantoate + H(+) = S-(+)-3,6,8-trimethylallantoin + H2O
Mass and charge balanced.
Compounds:
- 1,6,8-trimethylallantoate (MNXM164023; metacycM:CPD-18730), C7H13N4O4, charge -1, SMILES CNC(=O)NC(C(=O)[O-])N(C)C(=O)NC
- H(+) (MNXM1; mnx:PROTON), H, charge 1, SMILES [H+]
- S-(+)-3,6,8-trimethylallantoin (MNXM6778; metacycM:CPD-16699), C7H12N4O3, charge 0, SMILES CNC(=O)N(C)[C@@H]1NC(=O)N(C)C1=O
- H2O (WATER; mnx:WATER), H2O, charge 0, SMILES [H]O[H]

The same reaction in each source database:
- MetaCyc RXN-17331: S-(+)-3,6,8-trimethylallantoin + H2O => 1,6,8-trimethylallantoate + H+
- ModelSEED rxn41548: H2O + S-(+)-3,6,8-trimethylallantoin = H+ + 1,6,8-trimethylallantoate
